Organism: Yersinia pestis (strain Pestoides F)

Sub-pathway: L-isoleucine from 2-oxobutanoate
Step 2 of 4: Ketol-acid reductoisomerase (NADP(+)), gene ilvC (YPDSF_3501), UniProt A4TRD9, EC 1.1.1.86
  (2R)-2,3-dihydroxy-3-methylbutanoate + NADP(+) = (2S)-2-acetolactate + NADPH + H(+) [RHEA:22068]
  (2R,3R)-2,3-dihydroxy-3-methylpentanoate + NADP(+) = (S)-2-ethyl-2-hydroxy-3-oxobutanoate + NADPH + H(+) [RHEA:13493]
  Cofactors: Mg(2+)
  Evidence for the pathway: by sequence model
Step 3 of 4: Dihydroxy-acid dehydratase, gene ilvD (YPDSF_3510), UniProt A4TRE8, EC 4.2.1.9
  (2R)-2,3-dihydroxy-3-methylbutanoate => 3-methyl-2-oxobutanoate + H2O [RHEA:24809]
  (2R,3R)-2,3-dihydroxy-3-methylpentanoate => (S)-3-methyl-2-oxopentanoate + H2O [RHEA:27694]
  Cofactors: [2Fe-2S] cluster, Mg(2+)
  Evidence for the pathway: by sequence model

Pathway: L-isoleucine biosynthesis (amino-acid biosynthesis) in Yersinia pestis (strain Pestoides F).
